A KEGG ortholog group

## Pathways
Diabetic cardiomyopathy (map05415)

## Diseases
Charcot-Marie-Tooth disease (H00264)

## Functional classification
KEGG Orthology (KO) > Brite Hierarchies > Protein families: metabolism > Protein kinases
Enzymes > 2. Transferases > 2.7  Transferring phosphorus-containing groups > 2.7.11  Protein-serine/threonine kinases > 2.7.11.2  [pyruvate dehydrogenase (acetyl-transferring)] kinase
Protein kinases > Serine/threonine kinases: Other > PDHK family [OT]

The ortholog described above: pyruvate dehydrogenase kinase 2/3/4
KEGG ortholog K00898
Symbol: PDK2_3_4
EC: 2.7.11.2

## Genes in model organisms
Homo sapiens (human): PDK2, PDK3, PDK4
Mus musculus (house mouse): Pdk2, Pdk3, Pdk4
Drosophila melanogaster (fruit fly): Pdk
Caenorhabditis elegans (nematode): pdhk-2
Saccharomyces cerevisiae (budding yeast): PKP2
Arabidopsis thaliana (thale cress): PDK
Rattus norvegicus (rat): Pdk3, Pdk2, Pdk4
Danio rerio (zebrafish): pdk2b, pdk3a, pdk4, pdk2a
Schizosaccharomyces pombe (fission yeast): pkp1
Oryza sativa japonica (Japanese rice): 4332932, 4344039

## Cross-references
GO: 0004740

## References
Roche TE and Hiromasa Y. Pyruvate dehydrogenase kinase regulatory mechanisms and inhibition in treating diabetes, heart ischemia, and cancer. Cell Mol Life Sci 64:830-49 (2007) doi:10.1007/s00018-007-6380-z
Rowles J et al. Cloning and characterization of PDK4 on 7q21.3 encoding a fourth pyruvate dehydrogenase kinase isoenzyme in human. J Biol Chem 271:22376-82 (1996) PMID:8798399
